MNXR206991: reaction in the MetaNetX namespace

Reaction: telmisartan [side 1] = telmisartan [side 2]
Mass and charge balanced. Transport between compartments.
Compounds:
- telmisartan (MNXM83542; chebi:9434), C33H30N4O2, charge 0, SMILES CCCC1=NC2=C(C=C(C3=NC4=C(C=CC=C4)N3C)C=C2C)N1CC1=CC=C(C2=CC=CC=C2C(=O)O)C=C1

The same reaction in each source database:
- VMH TLMSte: Telmisartan [cytosol] => Telmisartan [extracellular]
- VMH TLMStepp: Telmisartan [cytosol] => Telmisartan [periplasm]
- VMH TLMStex: Telmisartan [extracellular] => Telmisartan [periplasm]
